A biosynthetic gene cluster
Organism: Ascochyta rabiei (NCBI taxon 5454)
Biosynthetic class: PKS
Locus: RYYQ01000008.1, positions 1865569-1897908. Evidence linking the locus to the compound: Knock-out studies; Gene expression correlated with compound production
Annotation: completeness unknown, quality questionable.

Genes, in cluster order
EKO05_004940 (KAF9708863.1; 2620 aa, - strand): hypothetical protein. predicted role: biosynthetic; domain order PKS_KS(Iterative-KS) - PKS_AT - PKS_DH - cMT - PKS_ER - PKS_KR - PKS_PP
EKO05_004941 (KAF9708864.1; 431 aa, + strand): hypothetical protein. predicted role: biosynthetic, additional
EKO05_004942 (KAF9708865.1; 323 aa, - strand): hypothetical protein. predicted role: biosynthetic, additional
EKO05_004943 (KAF9708866.1; 633 aa, - strand): hypothetical protein
EKO05_004944 (KAF9708867.1; 515 aa, - strand): hypothetical protein. predicted role: biosynthetic, additional

References: PMID 26342019

This cluster makes solanapyrone A (MIBiG BGC0002515).

Compounds
solanapyrone A: SMILES C[C@H]1C=C[C@H]2CCCC[C@H]2[C@@H]1C3=CC(=C(C(=O)O3)C=O)OC; database ids npatlas:NPA019708